Pathway figure: Interactions in CTCL tumor microenvironment revealed by single-cell sequencing
Paper: Single-cell sequencing reveals the complexity of cutaneous T-cell lymphoma. Jun Du, et al. Discov Oncol. 2025 Dec;16(NA). PMC12748349, F3
Candidate Homo sapiens genes, from OCR of the figure and alias matching: CD40, CD74, MIF, LAMP3, TLR4, CCL5, CCL4, CD163, CCL13, TAM

Caption: Interactions in CTCL tumor microenvironment revealed by single-cell sequencing. This schematic illustrates generalized interactions observed across CTCL subtypes, including Mycosis Fungoides (MF) and Sézary Syndrome (SS), informed by multiple single-cell studies. Within the tumor microenvironment of CTCL, the CD8 + Tumor-Infiltrating Lymphocytes (TIL) undergo exhaustion, while the Natural Killer (NK) and effector T cells are inhibited. Enriched B cells and myeloid cells are essential for the composition and maintenance of the immune microenvironment in CTCL. The formation of this environment relies on intricate signaling pathways between cells, with variations in cellular composition and interactions possible between subtypes (e.g., higher macrophage abundance in effector memory cytotoxic T cell-like cases and elevated B cells in central memory T cell-like cases). TAM, Tumor-Associated Macrophages; M2, M2 macrophages; cDC, conventional dendritic cells
